MNXR149728: reaction in the MetaNetX namespace

Reaction: Demethyl-desacetyl-rifamycin S = Rifamycin W-hemiacetal
Not balanced or not checked.

The same reaction in each source database:
- KEGG R06994: Rifamycin W-hemiacetal <=> Demethyl-desacetyl-rifamycin S
